CtcP, Halogenase (MITE MITE0000428; uniprot UPI00038473B8, genpept AEI98659.1)

Organism: Kitasatospora aureofaciens
Cluster: chlortetracycline (MIBiG BGC0000209)
Cofactors: FAD
Auxiliary enzymes: CtcQ (Flavin reductase)
CtcP is a flavin-dependent halogenase involved in the biosynthesis of the antibiotic chlortetracycline.

Reaction 1: halogenation. CtcP catalyzes the regioselective C-7 chlorination of the tetracycline scaffold to produce chlortetracycline. 4-epi-tetracyclin (4R) is a non-substrate.
  CN(C)[C@@H]1C(O)=C(C(N)=O)C(=O)[C@@]2(O)C(O)=C3C(=O)c4c(O)cccc4[C@@](C)(O)C3CC12 => CN(C)[C@@H]1C(O)=C(C(N)=O)C(=O)[C@@]2(O)C(O)=C3C(=O)c4c(O)ccc(Cl)c4[C@@](C)(O)C3CC12 (Chlorination of the (4S) tetracycline as last step in the chlortetracyclin biosynthetic pathway.)
  reaction SMARTS: [#6:1]-[#7:2](/[#6@:4]1-[#6:32]2-[#6@@:13](-[#6:15](=[#6:17]3-[#6:30](-[#6:31]-2)-[#6@@:27](\[#8:29])(-[#6:28])-[#6:26]2:[#6:20](:[#6:21](:[#6:23]:[#6:24]:[#6:25]:2)-[#8:22])-[#6:18]-3=[#8:19])-[#8:16])(/[#8:14])-[#6:11](=[#8:12])-[#6:7](-[#6:8](=[#8:10])-[#7:9])=[#6:5]-1-[#8:6])-[#6:3]>>[#6:1]-[#7:2](/[#6@:4]1-[#6:32]2-[#6@@:13](-[#6:15](=[#6:17]3-[#6:30](-[#6:31]-2)-[#6@@:27](\[#8:29])(-[#6:28])-[#6:26]2:[#6:20](:[#6:21](:[#6:23]:[#6:24]:[#6:25]:2-[Cl])-[#8:22])-[#6:18]-3=[#8:19])-[#8:16])(/[#8:14])-[#6:11](=[#8:12])-[#6:7](-[#6:8](=[#8:10])-[#7:9])=[#6:5]-1-[#8:6])-[#6:3]
  evidence: Heterologous expression, In vitro assay, Knock-out studies; doi:10.1016/j.ymben.2013.06.003

References: doi:10.1016/j.ymben.2013.06.003